MNXR138800: R total flux

Reaction: Rtotalcoa c = R group 1 Coenzyme A homo sapiens
Not balanced or not checked.
Compounds:
- Rtotalcoa c (MNXM4801; biggM:Rtotalcoa), C22H31N7O17P3S*, charge -4, SMILES [*]C(=O)SCCNC(=O)CCNC(=O)[C@H](O)C(C)(C)COP(=O)([O-])OP(=O)([O-])OC[C@H]1O[C@@H](N2C=NC3=C2N=CN=C3N)[C@H](O)[C@@H]1OP(=O)([O-])[O-]
- R group 1 Coenzyme A homo sapiens (MNXM5286; biggM:R1coa_hs), C22H31N7O17P3S*, charge -4, SMILES [*]C(=O)SCCNC(=O)CCNC(=O)[C@H](O)C(C)(C)COP(=O)([O-])OP(=O)([O-])OC[C@H]1O[C@@H](N2C=NC3=C2N=CN=C3N)[C@H](O)[C@@H]1OP(=O)([O-])[O-]

The same reaction in each source database:
- BiGG RTOT1 (R total flux): Rtotalcoa c = R group 1 Coenzyme A homo sapiens
